1-UFT protocol
Homo sapiens, Comparative Toxicogenomics Database, MeSH C031903

Interactions in context:
- ACAA1 protein results in increased susceptibility to 1-UFT protocol (PMID 16734730)
- AGA protein results in decreased susceptibility to 1-UFT protocol (PMID 16734730)
- AGR2 protein results in increased susceptibility to 1-UFT protocol (PMID 16734730)
- AKR1B1 protein results in decreased susceptibility to 1-UFT protocol (PMID 16734730)
- AKR1C3 protein results in increased susceptibility to 1-UFT protocol (PMID 16734730)
- AXL protein results in decreased susceptibility to 1-UFT protocol (PMID 16734730)
- CCN1 protein results in decreased susceptibility to 1-UFT protocol (PMID 16734730)
- CLDN3 protein results in increased susceptibility to 1-UFT protocol (PMID 16734730)
- DPYD protein results in decreased susceptibility to 1-UFT protocol (PMID 16734730)
- DSE protein results in decreased susceptibility to 1-UFT protocol (PMID 16734730)
- EPS8 protein results in increased susceptibility to 1-UFT protocol (PMID 16734730)
- ERBB3 protein results in increased susceptibility to 1-UFT protocol (PMID 16734730)
- FHL1 protein results in decreased susceptibility to 1-UFT protocol (PMID 16734730)
- FUCA1 protein results in increased susceptibility to 1-UFT protocol (PMID 16734730)
- GALNT2 protein results in decreased susceptibility to 1-UFT protocol (PMID 16734730)
- HDGFL3 protein results in decreased susceptibility to 1-UFT protocol (PMID 16734730)
- HRAS protein results in decreased susceptibility to 1-UFT protocol (PMID 16734730)
- HTATSF1 protein results in decreased susceptibility to 1-UFT protocol (PMID 16734730)
- IL17RB protein results in increased susceptibility to 1-UFT protocol (PMID 16734730)
- JUND protein results in increased susceptibility to 1-UFT protocol (PMID 16734730)
- LAMP2 protein results in decreased susceptibility to 1-UFT protocol (PMID 16734730)
- LGALS4 protein results in increased susceptibility to 1-UFT protocol (PMID 16734730)
- MRE11 protein results in decreased susceptibility to 1-UFT protocol (PMID 16734730)
- MYB protein results in increased susceptibility to 1-UFT protocol (PMID 16734730)
- PKP2 protein results in increased susceptibility to 1-UFT protocol (PMID 16734730)
- PLCE1 protein results in increased susceptibility to 1-UFT protocol (PMID 16734730)
- PRKACB protein results in decreased susceptibility to 1-UFT protocol (PMID 16734730)
- PTPN13 protein results in decreased susceptibility to 1-UFT protocol (PMID 16734730)
- PYGB protein results in increased susceptibility to 1-UFT protocol (PMID 16734730)
- RAB31 protein results in decreased susceptibility to 1-UFT protocol (PMID 16734730)
- RAB40B protein results in increased susceptibility to 1-UFT protocol (PMID 16734730)
- RRAS2 protein results in decreased susceptibility to 1-UFT protocol (PMID 16734730)
- SEC14L1 protein results in decreased susceptibility to 1-UFT protocol (PMID 16734730)
- SEC22B protein results in decreased susceptibility to 1-UFT protocol (PMID 16734730)
- SH3BGRL protein results in decreased susceptibility to 1-UFT protocol (PMID 16734730)
- SMAD5 protein results in decreased susceptibility to 1-UFT protocol (PMID 16734730)
- SMARCA1 protein results in decreased susceptibility to 1-UFT protocol (PMID 16734730)
- TEAD1 protein results in decreased susceptibility to 1-UFT protocol (PMID 16734730)
- TFF1 protein results in increased susceptibility to 1-UFT protocol (PMID 16734730)
- TRIM44 protein results in decreased susceptibility to 1-UFT protocol (PMID 16734730)
- UBA2 protein results in decreased susceptibility to 1-UFT protocol (PMID 16734730)
